MSN (moesin)
Signalling relations curated in SPIKE. Organism: Homo sapiens.

Interacts with: NHERF1 (Y2H) [PMID 17145710]; FAT4 (IP) [PMID 16713569]; IKBKE (Y2H) [PMID 17145710]; PRKAB1 (Y2H) [PMID 17145710]; SNCG (Y2H) [PMID 17145710]; HLA-B (Y2H) [PMID 17145710]; CDK2 (Y2H) [PMID 17145710]; ELF3 (Y2H) [PMID 17145710]; HLA-C (Y2H) [PMID 17145710]; ACTN1 (IP) [PMID 16713569]; TRAF6 (Y2H) [PMID 17145710]